Compound: Fluphenazine enanthate
KEGG compound C07955
Also called: Prolixin enanthate

Properties:
* Formula: C29H38F3N3O2S
* Exact mass: 549.2637
* Mol weight: 549.69

Classification:
* Prodrugs [br08324.html]

Comment:
* Same as: D00792

Cross-references:
* CAS: 2746-81-8
* PubChem: 10156
* ChEBI: 5125
* J-GLOBAL: J7.903K
